Pathway: GMP biosynthesis
Organism: Salmonella schwarzengrund (strain CVM19633)

Class: Purine metabolism

Sub-pathway: GMP from XMP (L-Gln route)
Step 1 of 1: GMP synthase [glutamine-hydrolyzing], gene guaA (SeSA_A2744), UniProt B4TR83, EC 6.3.5.2
  XMP + L-glutamine + ATP + H2O = GMP + L-glutamate + AMP + diphosphate + 2 H(+) [RHEA:11680]
  Function: Catalyzes the synthesis of GMP from XMP.
  Evidence for the pathway: by sequence model
